( R,R )-butanediol biosynthesis (PWY-5951)

Organism: Pseudomonas aeruginosa PAO1
Source: PAMDB

Proteins
2,3-butanediol dehydrogenase (PA4153)

Metabolites
NAD+; (R,R)-2,3-butanediol; (R)-acetoin; NADH; H+